Pathway figure: Antimicrobial Peptides and Biomarkers Induced by Ultraviolet Irradiation Have the Potential to Reduce Endodontic Inflammation and Facilitate Tissue Healing
Paper: Antimicrobial Peptides and Biomarkers Induced by Ultraviolet Irradiation Have the Potential to Reduce Endodontic Inflammation and Facilitate Tissue Healing. Kimberly A. Morio, et al. Pharmaceutics. 2022 Sep;14(9):1979. PMC9503046, F4a
Possible Homo sapiens genes, matched automatically to the figure's text: IL1A, IL1B, TNF, MAP3K7, CHUK, IKBKB, NFKB1, RELA, RELB, REL, NFKB2, SNAI2, FN1, CEBPB, TRAF6, MMP9, MAP3K14, MAPK8, MAPK9, MAPK10, TRAF2, TANK, KRAS, HRAS, NRAS, MAP2K1, CSF2, EGF, EGFR, IFNG, RAF1, RNASE3, MAP2K7, MAP2K2, MAPK3, MAPK1, FOS, FOSB, JUN, JUNB, JUND, FOSL1, FOSL2, VEGFA, VEGFB, VEGFC, VEGFD, PGF, PRKCA, CDKN2A, S100A4, SAI1, TGFA, PDGFA, PDGFB, PDGFC, PDGFD, MIR132, HBEGF, MMP10, FGF2, FGF13, MIR200B, MMP1, RAC1, RNASE1, COL6A1, COL6A2, COL6A3, COL6A5, COL6A6, COL7A1, COL8A1, COL8A2, COL9A1, COL9A2, COL9A3, COL10A1, COL11A1, COL11A2, COL12A1, COL13A1, COL14A1, COL15A1, COL16A1, COL17A1, COL18A1, COL19A1, COL20A1, COL21A1, COL22A1, COL23A1, COL24A1, COL25A1, COL26A1, COL27A1, COL28A1, COL1A1, COL1A2, COL4A1, COL4A2, COL4A3, COL4A4, COL4A5, COL4A6, COL5A1, COL5A2, COL5A3, RPS4X, AGER, CD14, CD163, CD163L1, CD207, CD209, CD36, CD68, CLEC7A, COLEC12, CXCL16, LY75, MARCO, MEGF10, MRC1, MSR1, OLR1, SCARA3, SCARA5, SCARB1, SCARB2, SCARF1, SCARF2, SSC4D, SSC5D, STAB1, STAB2, FGF7, FGFR2, ITK, SLC22A3

Caption: Schematic diagrams of the wound healing signaling pathway, prepared using Ingenuity Pathway Analysis software (IPA, Qiagen, Germantown, MD), showing both inhibited and activated pathway signaling in HEPM cells 48 h after (A) 255 nm irradiation, (B) 405 nm irradiation, and (C) 255/405 nm irradiation. Signaling starts via TNF binding to the TNF receptor; EGF and TGFA binding to the EGFR; and TGFB binding to the TGFBR. These pathways signal through TRADD and TRAF2 to JNK and through RAS, RAF, and MEK to ERK1/2. Signaling continues to NF-κB, CEBPB, and AP-1 to activate additional CCBMs, leading to proinflammatory responses, disruption of desmosomes, chemoattraction of leukocytes, migration and proliferation of fibroblasts and cells, collagen matrix remodeling, and wound healing pathways. Pathway molecules in red indicate activation and molecules in green indicated inhibition. Signaling connections in orange indicate pathway activation and signaling connections in blue indicate pathway inhibition.
